Causal activity model. Organism: Danio rerio.

1. activity of ccl33.2 [PMID 29760055]
   is causally upstream of or within step 2 (skin development) [PMID 29760055]

2. skin development
   results in development of: barbel [PMID 29760055]

3. activity of ccl33.3 [PMID 29760055]
   is causally upstream of or within step 4 (skin development) [PMID 29760055]

4. skin development
   results in development of: barbel [PMID 29760055]

Gene products: ccl33.2, ccl33.3

Model: ZDB-PUB-180516-2